LIFT actin modulation complex
Organism: Homo sapiens
Complex Portal accession: CPX-7724
Also called: MYO6-GIPC1-LARG-SH3BP4 complex; LARG‐Induced F‐actin for Tethering complex

Plays a role in RHO‐driven actin polymerisation via the Rho guanine nucleotide exchange activity of ARHGEF12. This may affect endosome position and motility.

Gene Ontology: guanyl-nucleotide exchange factor activity (GO:0005085); Rho protein signal transduction (GO:0007266); actin filament organization (GO:0007015)

Components:
GIPC1 (PDZ domain-containing protein GIPC1, UniProt O14908)
ARHGEF12 (Rho guanine nucleotide exchange factor 12, UniProt Q9NZN5)
SH3BP4 (SH3 domain-binding protein 4, UniProt Q9P0V3)
MYO6 (Unconventional myosin-VI, UniProt Q9UM54)

Evidence: physical interaction evidence used in manual assertion (ECO:0000353); intact:EBI-40269487
References: PMID 29467281